EC 3.4.22.27: cathepsin S (BRENDA) (part 2 of 19)
Reaction: similar to cathepsin L, but with much less activity on Z-Phe-Arg-/-NHMec, and additional information activity on the Z-Val-Val-Arg-/- compound

Protein (continued):
- CTSS (P25774); Homo sapiens [Pauly 2003, Rueckrich 2006, Kramer 2007, Irie 2008b, Irie 2008c, Hamm-Alvarez 2014, Fonovic 2013, Kim. M.; Jeon. J.; Song. J.; Suh. K.H.; Kim. Y.H.; Min. K.H.; Lee. K.O. 2013, Li 2015, Barry 2012, BRENDA reference 753917, Kumar Vr 2016]
- CTSS (P25774) (CTSS (P25774): tag single polymorphism at location 147,540,467, intronic A/G exchange; CTSS (P25774): tag single polymorphism at location 147,540,612, exon 4 A/G exchange; CTSS (P25774): tag single polymorphism at location 147,551,270, location at 5'-UTR, T/C exchange; CTSS (P25774): tag single polymorphism at location 147,562,986, genomic C/T exchange; CTSS (P25774): tag single polymorphism at location 47,560,484, genomic T/G exchange); Homo sapiens [Spielmann 2008]
- CTSS (P25774) (reference no. rs7534124, A/G type single strand conformation polymorphism); Homo sapiens [Minematsu 2008]
- Ctss (Q02765); Rattus norvegicus [Barclay 2007, Irie 2008d]
- F1SS93 (italian large white pig); Sus scrofa [Fontanesi 2010]

Reaction and mechanism:
- similar to cathepsin L, but with much less activity on Z-Phe-Arg-/-NHMec, and more activity on the Z-Val-Val-Arg-/- compound (the catalytic triad is formed by Cys25, His164, and Asn184, the substrate binding site lies between the N-terminal and the C-terminal domain, cysteine protease mechanism, overview); Homo sapiens [Liu 2004]

Natural substrates and products:
- CATS is an important player in the spinal mechanisms involved in chronic pain induction and maintenance; Rattus norvegicus [Leichsenring 2008]
- CATS is widely expressed in the brain and is implicated in several neurological conditions such as Alzheimer's disease, amyotrophic lateral sclerosis and age-related inflammation, CATS is also implicated in neuropathic hyperalgesia and allodynia; Rattus norvegicus [Leichsenring 2008]
- CATS participates in inflammatory processes accompanying aging and pathologies of the central nervous system; Mus musculus [Wendt 2008]
- CTSS is a cysteine protease that has a central role in remodeling the extracellular matrix and it is implicated in the etiology of cardiovascular disease; Homo sapiens [Spielmann 2008]
- Cat S is involved in degradtion of extracellular matrix and smooth muscle cell invasion, but not in adhesion and migration, overview, the enzyme shows elastolytic and collagenolytic activities on smooth muscle cell plasma membranes, overview; Homo sapiens [Cheng 2006]
- CatS is capable of degrading a range of extracellular matrix macromolecules; Homo sapiens [Seo 2009]
- CatS is identified as a compound involved in MHC class II maturation and trafficking within antigen presentation pathways, as well as in the control of processing antigens and the formation of peptide-receptive class II dimers; Homo sapiens [Seo 2009]
- CatS is implicated in the regulation of intracellular cholesterol metabolism; Mus musculus [de Nooijer 2009]
- CatS is one of the major proteases involved in antigen processing; Homo sapiens [Luetzner 2008]
- catS has proinflammatory effects; Mus musculus [Aikawa 2009]
- catS is a potent elastolytic protease and accelerates calcification in atherosclerotic mice with chronic renal disease induced by 5/6 nephrectemy; Mus musculus [Aikawa 2009]
- cathepsin S catalyzes a key step in antigen presentation, detailed overview; Mus musculus, Rattus norvegicus, Bos taurus [Liu 2004]
- cathepsin S catalyzes a key step in antigen presentation, detailed overview, Cat S might be involved in psoriasis induction due to an increased interferon gamma level in the epidermis, Cat S is increased in neurons of Alzheimer's disease and Down's syndrome patients, where Cat S facilitates the formation of amyloidbeta from its precursor protein, Cat S might also be involved in asthma, Sjörgren's syndrome, allergen-specific T-cell proliferation in autoimmune processes, and atherosclerosis, overview; Homo sapiens [Liu 2004]
- cathepsin S controls angiogenesis and tumor growth via matrix-derived angiogenic factors, the enzyme is required for neoplastic progression, overview; Mus musculus, Homo sapiens, Mus musculus C57BL/6 [Wang 2006]
- cathepsin S in professional antigen-presenting cells, APC, controls MHC class II-mediated antigen presentation by epithelial cells in vivo, and plays a critical role in invariant chain degradation; Mus musculus, Mus musculus C57BL/6 [Beers 2005]
- cathepsin S is a potent regulator of both cell and matrix turnover in advanced atherosclerosis; Mus musculus [de Nooijer 2009]
- cathepsin S is an elastolytic enzyme; Mus musculus [de Nooijer 2009]
- cathepsin S is considered crucial for normal presentation of major histocompatibility complex class II-restricted antigens by antigen presenting cells to CD4+ T cells. It is a key enzyme for the degradation of the class II-associated invariant chain, a process that is required for effective antigen loading of class II molecules; Homo sapiens [Thurmond 2004]
- cathepsin S is implicated as a key enzyme in the processing of major histocompatability complex class II molecules; Mus musculus, Rattus norvegicus [Mason 2001]
- cathepsin S is possibly involved in thyroid hormone biosynthesis; Rattus norvegicus [Petanceska 1992]
- cathepsin S is putatively involved in the pathogenesis of COPD; Homo sapiens [Minematsu 2008]
- cathepsin S is responsible for murine autoimmune myasthenia gravis pathogenesis, overview; Mus musculus, Mus musculus C57BL/6 [Yang 2005]
- cathepsin S, a cysteine protease, plays an important role in generating peptides for the vacuolar, TAP-independent MHC class I cross-presentation in vivo; Mus musculus [Shen 2004]
- cathepsin S-dependent activation of PAR-2 activation; Homo sapiens [BRENDA reference 753917]
- cathepsins are primarily involved in general protein turnover, CATS belongs to the cathepsins with a distinct substrate specificity; Mus musculus [Wendt 2008]
- enzyme mediates degradation of the MHC class II invariant chain and participates in antigen processing; Homo sapiens [Cheng 2008]
- in antigen presenting cells Cat S plays an essential role in the proteolytic events that lead to antigen presentation at the cells surface for recognition by T cells; Homo sapiens [Irie 2008c]
- in the case of atherosclerotic lesions, the local extracellular matrix is degraded either by CatS secreted by smooth muscle cells and macrophages or by circulating CatS produced by adipose tissue, this elastolytic activity of CatS causes the migration of blood monocytes and smooth muscle cells into the vascular wall which leads to the progression of atherosclerotic lesions; Homo sapiens [Markt 2008]
- it degrades the invariant chain Ii, which is crucial to the immune response since it acts as an essential step in MHC class II antigen presentation; Mus musculus [Wendt 2008]
- key protease responsible for the removal of the invariant chain from MHC class II molecules, the enzyme plays a major role in antigen presentation; Canis lupus familiaris, Saimiri boliviensis [Baker 2003]
- major role of Cat S in these cells is the processing of the major histocompatibility complex class II associated invariant chain, which is essential for the normal functioning of the immune system, Cat S is largely responsible for the last proteolytic cleavage step of the invariant chain that produces class II-associated leupeptin induced peptide; Homo sapiens [Irie 2008b]
- primary role of the enzyme in heterophagocytosis of proteins from the ultrafiltrate; Rattus norvegicus [Schmid 1997]
- protease is implicated in the development of atherosclerotic lesions in both animal; Homo sapiens [Cheng 2008]
- proteolysis of prion protein by cathepsin S generates a soluble-structured intermediate oligomeric form, with potential implications for neurotoxic mechanisms; Ovis aries [Polyakova 2009]
- serum cathepsin S is increased in patients with atherosclerosis and diabetes, the cystatin C level might play a role in disease development, overview; Homo sapiens [Liu 2006]
- the cysteine protease cathepsin S is involved in the pathogenesis of autoimmune disorders, atherosclerosis and obesity; Homo sapiens [Markt 2008]
- the enzyme is involved in obesity and development of adiposity, enzyme regulation in subcutaneous adipose tissue, cathepsin S is upregulated in obesity, overview; Homo sapiens [Taleb 2005]
- the enzyme may contribute to the contact-dependent elastase activity of live human alveolar macrophages; Homo sapiens [Shi 1992]
- the function of cathepsin S within antigen presenting cells relates to its pivotal role in major histocompatibility class II restricted antigen presentation to CD4+ T-lymphocytes, cathepsin S mediates the final proteolytic cleavage of the invariant chain chaperone molecule 2 thereby facilitating the subsequent presentation of MHC-II associated peptides to CD4+ T-cells; Homo sapiens [Ayesa 2009]
- the major role of CAT S is the processing of the major histocompatibility complex (MHC) class II associated invariant chain, which is essential for the normal functioning of the immune system; Homo sapiens [Irie 2008a]
- this enzyme serves a crucial role in MHC class II mediated immune systems, resulting in CD4+ T cell activation; Homo sapiens [Minematsu 2008]
- Albumin + H2O -> ? (degradation); Homo sapiens [Liu 2004]
- Collagen + H2O -> ? (degradation); Homo sapiens [Liu 2004]
- Collagen type I + H2O -> ? (degradation in plasma membranes); Homo sapiens [Cheng 2006]
- CX3CL1 + H2O -> ? (cathepsin S is able to cleave membrane-anchored CX3CL1, releasing a 55-kDa fragment to the medium); Homo sapiens [Fonovic 2013]
- Elastin + H2O -> ? (degradation); Homo sapiens [Liu 2004]
- Elastin + H2O -> ? (degradation in plasma membranes); Homo sapiens [Cheng 2006]
- Elastin + H2O -> ? (elastolytic enzyme activity of cathepsin S in artherosclerotic lesions, degradation of aortic elastin contributing to atherosclerosis and diabetes); Homo sapiens [Liu 2006]
- elastin + H2O -> elastin fragments (product: catS generates soluble elastin peptides); Mus musculus [Aikawa 2009]
- Hemoglobin + H2O -> ? (degradation); Homo sapiens [Liu 2004]
- Ii protein + H2O -> Ii fragments (degradation); Homo sapiens [Gustin 2005]
- Ii protein + H2O -> Ii fragments (inhibition of Ii degradation in enzyme-deficient cells leads to accumulation of Ii degradation intermediates in endosomal/lysosomal compartments); Mus musculus, Mus musculus C57BL/6 [Beers 2005]
- Ii-p10 + H2O -> ? (i.e. MHC classe-associated invariant chain, cathepsin S is the only human cysteine protease able to efficiently degrade the Ii-p10 fragment in epithelial cells); Homo sapiens [Bania 2003]
- insulin + H2O -> ? (degradation); Homo sapiens [Liu 2004]
- invariant chain + H2O -> ? (invariant chain li is degraded by CatS to the class II-associated invariant chain peptide which dissociates from the MHC-II molecule by forming a complex with the human leucocyte antigen-DM); Homo sapiens [Markt 2008]
- laminin alpha5-chain + H2O -> ? (the laminin-alpha5-chain is cleaved by CatS specifically at the Ser-Val bond); Homo sapiens [Rueckrich 2006]
- laminin-5 + H2O -> laminin-5 gamma-2 fragments (degradation); Mus musculus, Homo sapiens, Mus musculus C57BL/6 [Wang 2006]
- MHC class II-associated invariant chain Ii + H2O -> ? (degradation, cathepsin S and MHC class II-associated invariant chain Ii are responsible for in vivo control of endosomal size and multivesicular morphology); Mus musculus [Boes 2005]
- myelin basic protein + H2O -> ? (degradation); Homo sapiens [Liu 2004]
- prion protein 94-233 + H2O -> prion protein 135-233 + prion protein 117-233 + prion protein 114-233 (in vitro, enzyme causes specific and limited N-terminal truncation of prion protein 94-233; product: major soluble fragments, the region of prion protein between S135 and N146 is a major target for selective cleavage cathepsins S); Ovis aries [Polyakova 2009]
- protease-activated receptor-2 + H2O -> ?; Mus musculus, Homo sapiens [Kumar Vr 2016]
- Val-Val-Arg + H2O -> ?; Homo sapiens [Seo 2009]

Substrates and products:
- Cat S forms an alpha-beta-CLIP complex, unlike CatB or CatD, from an alpha-beta-Ii molecule in vitro; Mus musculus, Homo sapiens [Liu 2004]
- active Cat S co-localizes with integrins, e.g. integrin alphanubeta3; Homo sapiens [Cheng 2006]
- cathepsin S substrate Leu-Arg and a poly(ethylene glycol) chain in dendritic arms; Mus musculus [Aikawa 2009]
- does not cleave GRWHKISVRWE; Homo sapiens [Rueckrich 2006]
- no activity with benzyloxycarbonyl-Arg-Arg-7-amido-4-methylcoumarin and benzoyl-Gly-Gly-7-amido-4-methylcoumarin; Oryctolagus cuniculus [Maciewicz 1988]
- the enzyme prefers small neutral amino acid residues in the subsites S2 and S3; Bos taurus [Brömme 1989]
- (4-methyl-7-[[(2S)-2-(4-[(1S)-1-(4-methylcyclohexyl)-1-[(thiophen-3-ylcarbonyl)amino]ethyl]-1H-1,2,3-triazol-1-yl)hexanoyl]amino]-2-oxo-2H-chromen-3-yl)acetic acid + H2O -> ?; Homo sapiens [Patterson 2006]
- (7-[[(2S)-2-(4-[(1S)-1,2-dimethyl-1-[(phenylcarbonyl)amino]propyl]-1H-1,2,3-triazol-1-yl)hexanoyl]amino]-4-methyl-2-oxo-2H-chromen-3-yl)acetic acid + H2O -> ?; Homo sapiens [Patterson 2006]
- (7-[[(2S)-2-(4-[(1S)-1,2-dimethyl-1-[(thiophen-3-ylcarbonyl)amino]propyl]-1H-1,2,3-triazol-1-yl)hexanoyl]amino]-4-methyl-2-oxo-2H-chromen-3-yl)acetic acid + H2O -> ?; Homo sapiens [Patterson 2006]
- (7-[[(2S)-2-(4-[(1S)-1-cyclohexyl-1-[(phenylcarbonyl)amino]ethyl]-1H-1,2,3-triazol-1-yl)hexanoyl]amino]-4-methyl-2-oxo-2H-chromen-3-yl)acetic acid + H2O -> ?; Homo sapiens [Patterson 2006]
- (7-[[(2S)-2-(4-[(1S)-1-cyclohexyl-1-[(thiophen-3-ylcarbonyl)amino]ethyl]-1H-1,2,3-triazol-1-yl)hexanoyl]amino]-4-methyl-2-oxo-2H-chromen-3-yl)acetic acid + H2O -> ?; Homo sapiens [Patterson 2006]
- (7-methoxycoumarin-4-yl)-acetyl-GRWHPMGAPWE-Lys(2,4-dinitrophenyl)-D-Arg-NH2 + H2O -> (7-methoxycoumarin-4-yl)-acetyl-GRWHPMG + APWE-Lys(2,4-dinitrophenyl)-D-Arg-NH2 (specific substrate for CatS); Homo sapiens [Luetzner 2008]
- (7-methoxycoumarin-4-yl)-acetyl-GRWPPMGLPWEK(2,4-dinitrophenyl)-D-Arg-NH2 + H2O -> (7-methoxycoumarin-4-yl)-acetyl-GRWPPMG + LPWE-Lys(2,4-dinitrophenyl)-D-Arg-NH2 (specific substrate for CatS); Homo sapiens [Luetzner 2008]
- (benzyloxycarbonyl-Phe-Arg)2-rhodamine 110 + H2O -> ?; Homo sapiens [Schick 1998]
- 10 kDa fragment of the lysosomal MHCII-bound invariant chain + H2O -> class II associated invariant chain peptide fragments (li p10); Homo sapiens [Gupta 2008]
- Ac-His-Pro-Val-Lys-7-amido-3-carbamoylmethyl-4-methylcoumarin + H2O -> Ac-His-Pro-Val-Lys + 7-amino-3-carbamoylmethyl-4-methylcoumarin (assay at pH 5.5, 37°C); Homo sapiens [Li 2009]
- Albumin + H2O -> ?; Bos taurus, Homo sapiens [Kirschke 1989, Liu 2004]
- Arg-7-amido-4-methylcoumarin + H2O -> Arg + 7-amino-4-methylcoumarin; Oryctolagus cuniculus [Cookson 1985]
- Arg-7-amido-4-methylcoumarin + H2O -> Arg + 7-amino-4-methylcoumarin (no activity detected); Oryctolagus cuniculus [Maciewicz 1988]
- arresten + H2O -> ? (degradation, recombinant enzyme); Homo sapiens [Wang 2006]
- azocasein + H2O -> ? (high activity in presence of urea at pH 5.5); Bos taurus [Kirschke 1989]
- azocasein + H2O -> ? (reaction only in presence of urea); Oryctolagus cuniculus [Maciewicz 1988, Cookson 1985]
- benzoyl-Phe-Val-Arg-7-amido-4-methylcoumarin + H2O -> benzoyl-Phe-Val-Arg + 7-amino-4-methylcoumarin; Oryctolagus cuniculus, Bos taurus [Maciewicz 1988, Cookson 1985, Brömme 1989, Xin 1994]
- benzyloxycarbonyl-L-Val-L-Val-L-Arg-7-amido-4-methylcoumarin + H2O -> benzyloxycarbonyl-L-Val-L-Val-L-Arg + 7-amino-4-methylcoumarin; Bos taurus [Baker 2003]
- benzyloxycarbonyl-Leu-Arg-7-amido-4-methylcoumarin + H2O -> benzyloxycarbonyl-Leu-Arg + 7-amino-4-methylcoumarin; Homo sapiens, Rattus norvegicus [Robichaud 2003, Gour-Salin 1994, Clark 2007]
- benzyloxycarbonyl-Leu-Leu-Arg-7-amido-4-methylcoumarin + H2O -> benzyloxycarbonyl-Leu-Leu-Arg + 7-amino-4-methylcoumarin; Homo sapiens [Brömme 1993]
- benzyloxycarbonyl-Lys-4-nitrophenyl ester + H2O -> benzyloxycarbonyl-Lys + 4-nitrophenol; Bos taurus [Kirschke 1986]
- benzyloxycarbonyl-Phe-Arg-7-amido-4-methylcoumarin + H2O -> benzyloxycarbonyl-Phe-Arg + 7-amino-4-methylcoumarin; Oryctolagus cuniculus, Homo sapiens, Rattus norvegicus, Bos taurus [Maciewicz 1988, Katunuma 1999b, Schmid 1997, Kirschke 1986, Cookson 1985, Brömme 1989, Kirschke 1989, Brömme 1996, Petanceska 1992, Brömme 1993, Xin 1994, Gour-Salin 1994]
- benzyloxycarbonyl-Phe-Val-Arg-7-amido-4-methylcoumarin + H2O -> benzyloxycarbonyl-Phe-Val-Arg + 7-amino-4-methylcoumarin; Homo sapiens [Novinec 2007]
- benzyloxycarbonyl-Phe-Val-Arg-7-amido-4-methylcoumarin -> benzyloxycarbonyl-Phe-Val-Arg + 7-amino-4-methylcoumarin; Homo sapiens [Brömme 1993]
- benzyloxycarbonyl-Val-Val-7-amido-4-methylcoumarin + H2O -> benzyloxycarbonyl-Val-Val-Arg + 7-amino-4-methylcoumarin; Homo sapiens, Bos taurus [Rydzewski 2002, Brömme 1989]
- benzyloxycarbonyl-Val-Val-Arg-4-methyl-coumaryl-7-amide + H2O -> benzyloxycarbonyl-Val-Val-Arg + 7-amino-4-methylcoumarin; Rattus norvegicus [Clark 2009]
- benzyloxycarbonyl-Val-Val-Arg-7-amido-4-methylcoumarin + H2O -> ?; Homo sapiens [Chen 2010]
- benzyloxycarbonyl-Val-Val-Arg-7-amido-4-methylcoumarin + H2O -> benzyloxycarbonyl-L-Val-L-Val-L-Arg + 7-amino-4-methylcoumarin; Bos taurus [Brömme 1989]
- benzyloxycarbonyl-Val-Val-Arg-7-amido-4-methylcoumarin + H2O -> benzyloxycarbonyl-Val-Val-Arg + 7-amino-4-methylcoumarin; Homo sapiens, Bos taurus, Canis lupus familiaris, Saimiri boliviensis, Rattus norvegicus [Baker 2003, Walker 2000, Shindo 2002, Tobbell 2002, Brömme 1989, Brömme 1996, Brömme 1993, Burden 2008, Clark 2007, Kramer 2007]
- benzyloxycarbonyl-Val-Val-Arg-7-amido-4-methylcoumarin + H2O -> benzyloxycarbonyl-Val-Val-Arg + 7-amino-4-methylcoumarin (73% of the activity with benzyloxycarbonyl-Phe-Arg-7-amido-4-methylcoumarin); Rattus norvegicus [Schmid 1997]
- Boc-Val-Leu-Lys-7-amido-4-methylcoumarin + H2O -> Boc-Val-Leu-Lys + 7-amino-4-methylcoumarin; Homo sapiens [Ayesa 2009]
- butyloxycarbonyl-L-Phe-L-Phe-L-Arg-7-amido-4-methylcoumarin + H2O -> butyloxycarbonyl-L-Phe-L-Phe-L-Arg + 7-amino-4-methylcoumarin; Homo sapiens [Brömme 1993]
- butyloxycarbonyl-Val-Leu-Lys-7-amido-4-methylcoumarin + H2O -> butyloxycarbonyl-Val-Leu-Lys + 7-amino-4-methylcoumarin; Mus musculus, Rattus norvegicus [Mason 2001]
- canstatin + H2O -> ? (degradation, recombinant enzyme); Homo sapiens [Wang 2006]
- cathepsin K + H2O -> ? (cathepsin S cleaves cathepsin K (cathepsin cannibalism) which reduces the total elastin- and collagen-degradative activity in the multiple cathepsin system); Homo sapiens [Barry 2012]
- CBZ-Val-Val-Arg- 7-amino-4-trifluoromethyl coumarin + H2O -> ?; Homo sapiens [Hamm-Alvarez 2014]
- Cbz-Val-Val-Arg-7-amido-4-methylcoumarin + H2O -> Cbz-Val-Val-Arg + 7-amino-4-methylcoumarin; Homo sapiens [Markt 2008]
- Collagen + H2O -> ?; Oryctolagus cuniculus, Bos taurus, Homo sapiens [Maciewicz 1988, Kirschke 1989, Liu 2004, Gupta 2008, Burden 2008, Barry 2012]
- Collagen + H2O -> ? (alpha-chain); Oryctolagus cuniculus [Cookson 1985]
- Collagen type I + H2O -> ? (degradation); Homo sapiens [Cheng 2006]
- Elastin + H2O -> ?; Homo sapiens [Liu 2004, Gupta 2008, Burden 2008, Barry 2012]
- Elastin + H2O -> ? (can hydrolyze insoluble elastin at acid and neutral pH); Bos taurus [Xin 1994]
- Elastin + H2O -> ? (degradation, elastolytic enzyme activity of cathepsin S); Homo sapiens [Liu 2006]
- Elastin + H2O -> ? (the enzyme shows distinctive preferences in degrading elastins from bovine neck ligament, aorta, and lung); Homo sapiens [Novinec 2007]
- fractalkine + H2O -> ?; Rattus norvegicus [Clark 2007]
- Gelatin + H2O -> ?; Homo sapiens [Burden 2008, Wilder 2011]
- Gelatin + H2O -> ? (alpha-chain); Oryctolagus cuniculus [Maciewicz 1988, Cookson 1985]

References:
[Schick 1998] Schick, C.; Pemberton, P.A.; Shi, G.P.; Kamachi, Y.; Cataltepe, S.; Bartuski, A.J.; Gornstein, E.R.; Brömme, D.; Chapman, H.A.; Silverman, G.A. Cross-class inhibition of the cysteine proteinases cathepsins K, L, and S by the serpin squamous cell carcinoma antigen I: a kinetic analysis (1998), Biochemistry, 37, 5258-5266.
[Maciewicz 1988] Maciewicz, R.A.; Etherington, D.J. A comparison of four cathepsins (B, L, N and S) with collagenolytic activity from rabbit spleen (1988), Biochem. J., 256, 433-440.
[Baker 2003] Baker, S.M.; Karlsson, L.; Thurmond, R.L. Cloning, expression, purification, and activity of dog (Canis familiaris) and monkey (Saimiri boliviensis) cathepsin S (2003), Protein Expr. Purif., 28, 93-101.
[Bania 2003] Bania, J.; Gatti, E.; Lelouard, H.; David, A.; Cappello, F.; Weber, E.; Camosseto, V.; Pierre, P. Human cathepsin S, but not cathepsin L, degrades efficiently MHC class II-associated invariant chain in nonprofessional APCs (2003), Proc. Natl. Acad. Sci. USA, 100, 6664-6669.
[Walker 2000] Walker, B.; Lynas, J.F.; Meighan, M.A.; Bromme, D. Evaluation of dipeptide alpha-keto-beta-aldehydes as new inhibitors of cathepsin S (2000), Biochem. Biophys. Res. Commun., 275, 401-405.
[Katunuma 1999b] Katunuma, N.; Matsui, A.; Kakegawa, T.; Murata, E.; Asao, T.; Ohba, Y. Study of the functional share of lysosomal cathepsins by the development of specific inhibitors (1999), Adv. Enzyme Regul., 39, 247-260.
[Mason 2001] Mason, C.S.; Lamers, M.B.; Henderson, I.M.; Monk, T.; Williams, D.H. Baculoviral expression and characterization of rodent cathepsin S (2001), Protein Expr. Purif., 23, 45-54.
[Pauly 2003] Pauly, T.A.; Sulea, T.; Ammirati, M.; Sivaraman, J.; Danley, D.E.; Griffor, M.C.; Kamath, A.V.; Wang, I.K.; Laird, E.R.; Seddon, A.P.; Menard, R.; Cygler, M.; Rath, V.L. Specificity determinants of human cathepsin s revealed by crystal structures of complexes (2003), Biochemistry, 42, 3203-3213.
[Rydzewski 2002] Rydzewski, R.M.; Bryant, C.; Oballa, R.; Wesolowski, G.; Rodan, S.B.; Bass, K.E.; Wong, D.H. Peptidic 1-cyanopyrrolidines: synthesis and SAR of a series of potent, selective cathepsin inhibitors (2002), Bioorg. Med. Chem., 10, 3277-3284.
[Robichaud 2003] Robichaud, J.; Oballa, R.; Prasit, P.; Falgueyret, J.P.; Percival, M.D.; Wesolowski, G.; Rodan, S.B.; Kimmel, D.; Johnson, C.; Bryant, C.; Venkatraman, S.; Setti, E.; Mendonca, R.; Palmer, J.T. A novel class of nonpeptidic biaryl inhibitors of human cathepsin K (2003), J. Med. Chem., 46, 3709-3727.
[Schmid 1997] Schmid, H.; Koop, M.; Utermann, S.; Lambacher, L.; Mayer, P.; Schaefer, L. Specific catalytic activity of cathepsin S in comparison to cathepsins B and L along the rat nephron (1997), Biol. Chem., 378, 61-69.
[Shindo 2002] Shindo, K.; Suzuki, H.; Okuda, T. Paecilopeptin, a new cathepsin S inhibitor produced by Paecilomyces carneus (2002), Biosci. Biotechnol. Biochem., 66, 2444-2448.
[Thurmond 2004] Thurmond, R.L.; Sun, S.; Sehon, C.A.; Baker, S.M.; Cai, H.; Gu, Y.; Jiang, W.; Riley, J.P.; Williams, K.N.; Edwards, J.P.; Karlsson, L. Identification of a potent and selective noncovalent cathepsin S inhibitor (2004), J. Pharmacol. Exp. Ther., 308, 268-276.
[Tobbell 2002] Tobbell, D.A.; Middleton, B.J.; Raines, S.; Needham, M.R.; Taylor, I.W.; Beveridge, J.Y.; Abbott, W.M. Identification of in vitro folding conditions for procathepsin S and cathepsin S using fractional factorial screens (2002), Protein Expr. Purif., 24, 242-254.
[Kirschke 1986] Kirschke, H.; Schmidt, I.; Wiederanders, B. Cathepsin S. The cysteine proteinase from bovine lymphoid tissue is distinct from cathepsin L (EC 3.4.22.15) (1986), Biochem. J., 240, 455-459.
[Cookson 1985] Cookson, E.J.; Beynon, R.J. Pyridoxal phosphate as a specific label for fragments of glycogen phosphorylase (1985), Biochem. Soc. Trans., 13, 1168-1170.
[Brömme 1989] Brömme, D.; Steinert, A.; Friebe, S.; Fittkau, S.; Wiederanders, B.; Kirschke, H. The specificity of bovine spleen cathepsin S. A comparison with rat liver cathepsins L and B (1989), Biochem. J., 264, 475-481.
[Kirschke 1989] Kirschke, H.; Wiederanders, B.; Brömme, D.; Rinne, A. Cathepsin S from bovine spleen. Purification, distribution, intracellular localization and action on proteins (1989), Biochem. J., 264, 467-473.
[Brömme 1996] Brömme, D.; McGrath, M.E. High level expression and crystallization of recombinant human cathepsin S (1996), Protein Sci., 5, 789-791.
[Shi 1992] Shi, G.P.; Munger, J.S.; Meara, J.P.; Rich, D.H.; Chapman, H.A. Molecular cloning and expression of human alveolar macrophage cathepsin S, an elastinolytic cysteine protease (1992), J. Biol. Chem., 267, 7258-7262.
[Petanceska 1992] Petanceska, S.; Devi, L. Sequence analysis, tissue distribution, and expression of rat cathepsin S (1992), J. Biol. Chem., 267, 26038-26043.
[Brömme 1993] Brömme, D.; Bonneau, P.R.; Lachance, P.; Wiederanders, B.; Kirschke, H.; Peters, C.; Thomas, D.Y.; Storer, A.C.; Vernet, T. Functional expression of human cathepsin S in Saccharomyces cerevisiae. Purification and characterization of the recombinant enzyme (1993), J. Biol. Chem., 268, 4832-4838.
[Xin 1994] Xin, X.Q.; Gunesekera, B.; Mason, R.W. The specificity and elastinolytic activities of bovine cathepsins S and H (1994), Arch. Biochem. Biophys., 299, 334-339.
[Gour-Salin 1994] Gour-Salin, B.J.; Lachance, P.; Bonneau, P.R.; Storer, A.C.; Kirschke, H.; Broemme, D. E-64 analogs as inhibitors of cathepsin S: Importance of the S2-P2 intercations for potency and selectivity (1994), Bioorg. Chem., 22, 227-241.
[Cheng 2006] Cheng, X.W.; Kuzuya, M.; Nakamura, K.; Di, Q.; Liu, Z.; Sasaki, T.; Kanda, S.; Jin, H.; Shi, G.P.; Murohara, T.; Yokota, M.; Iguchi, A. Localization of cysteine protease, cathepsin S, to the surface of vascular smooth muscle cells by association with integrin alphanubeta3 (2006), Am. J. Pathol., 168, 685-694.
[Liu 2006] Liu, J.; Ma, L.; Yang, J.; Ren, A.; Sun, Z.; Yan, G.; Sun, J.; Fu, H.; Xu, W.; Hu, C.; Shi, G.P. Increased serum cathepsin S in patients with atherosclerosis and diabetes (2006), Atherosclerosis, 186, 411-419.
[Gustin 2005] Gustin, D.J.; Sehon, C.A.; Wei, J.; Cai, H.; Meduna, S.P.; Khatuya, H.; Sun, S.; Gu, Y.; Jiang, W.; Thurmond, R.L.; Karlsson, L.; Edwards, J.P. Discovery and SAR studies of a novel series of noncovalent cathepsin S inhibitors (2005), Bioorg. Med. Chem. Lett., 15, 1687-1691.
[Liu 2004] Liu, W.; Spero, D.M. Cysteine protease cathepsin S as a key step in antigen presentation (2004), Drug News Perspect., 17, 357-363.
[Boes 2005] Boes, M.; van der Wel, N.; Peperzak, V.; Kim, Y.M.; Peters, P.J.; Ploegh, H. In vivo control of endosomal architecture by class II-associated invariant chain and cathepsin S (2005), Eur. J. Immunol., 35, 2552-2562.
[Taleb 2005] Taleb, S.; Lacasa, D.; Bastard, J.P.; Poitou, C.; Cancello, R.; Pelloux, V.; Viguerie, N.; Benis, A.; Zucker, J.D.; Bouillot, J.L.; Coussieu, C.; Basdevant, A.; Langin, D.; Clement, K. Cathepsin S, a novel biomarker of adiposity: relevance to atherogenesis (2005), FASEB J., 19, 1540-1542.
[Shen 2004] Shen, L.; Sigal, L.J.; Boes, M.; Rock, K.L. Important role of cathepsin S in generating peptides for TAP-independent MHC class I crosspresentation in vivo (2004), Immunity, 21, 155-165.
[Wang 2006] Wang, B.; Sun, J.; Kitamoto, S.; Yang, M.; Grubb, A.; Chapman, H.A.; Kalluri, R.; Shi, G.P. Cathepsin S controls angiogenesis and tumor growth via matrix-derived angiogenic factors (2006), J. Biol. Chem., 281, 6020-6029.
[Beers 2005] Beers, C.; Burich, A.; Kleijmeer, M.J.; Griffith, J.M.; Wong, P.; Rudensky, A.Y. Cathepsin S controls MHC class II-mediated antigen presentation by epithelial cells in vivo (2005), J. Immunol., 174, 1205-1212.
[Yang 2005] Yang, H.; Kala, M.; Scott, B.G.; Goluszko, E.; Chapman, H.A.; Christadoss, P. Cathepsin S is required for murine autoimmune myasthenia gravis pathogenesis (2005), J. Immunol., 174, 1729-1737.
[Rueckrich 2006] Rueckrich, T.; Brandenburg, J.; Cansier, A.; Mueller, M.; Stevanovic, S.; Schilling, K.; Wiederanders, B.; Beck, A.; Melms, A.; Reich, M.; Driessen, C.; Kalbacher, H. Specificity of human cathepsin S determined by processing of peptide substrates and MHC class II-associated invariant chain (2006), Biol. Chem., 387, 1503-1511.
[Gupta 2008] Gupta, S.; Singh, R.K.; Dastidar, S.; Ray, A.; Expert Opin. Ther. Targets 12, 291-299 (2008) Cysteine cathepsin S as an immunomodulatory target: present and future trends
[Novinec 2007] Novinec, M.; Grass, R.N.; Stark, W.J.; Turk, V.; Baici, A.; Lenarcic, B. Interaction between human cathepsins K, L, and S and elastins: mechanism of elastinolysis and inhibition by macromolecular inhibitors (2007), J. Biol. Chem., 282, 7893-7902.
[Patterson 2006] Patterson, A.W.; Wood, W.J.; Hornsby, M.; Lesley, S.; Spraggon, G.; Ellman, J.A. Identification of selective, nonpeptidic nitrile inhibitors of cathepsin S using the substrate activity screening method (2006), J. Med. Chem., 49, 6298-6307.
[Burden 2008] Burden, R.E.; Snoddy, P.; Buick, R.J.; Johnston, J.A.; Walker, B.; Scott, C.J. Recombinant cathepsin S propeptide attenuates cell invasion by inhibition of cathepsin L-like proteases in tumor microenvironment (2008), Mol. Cancer Ther., 7, 538-547.
[Barclay 2007] Barclay, J.; Clark, A.K.; Ganju, P.; Gentry, C.; Patel, S.; Wotherspoon, G.; Buxton, F.; Song, C.; Ullah, J.; Winter, J.; Fox, A.; Bevan, S.; Malcangio, M. Role of the cysteine protease cathepsin S in neuropathic hyperalgesia (2007), Pain, 130, 225-234.
[Clark 2007] Clark, A.K.; Yip, P.K.; Grist, J.; Gentry, C.; Staniland, A.A.; Marchand, F.; Dehvari, M.; Wotherspoon, G.; Winter, J.; Ullah, J.; Bevan, S.; Malcangio, M. Inhibition of spinal microglial cathepsin S for the reversal of neuropathic pain (2007), Proc. Natl. Acad. Sci. USA, 104, 10655-10660.
[Kramer 2007] Kramer, G.; Paul, A.; Kreusch, A.; Schueler, S.; Wiederanders, B.; Schilling, K. Optimized folding and activation of recombinant procathepsin L and S produced in Escherichia coli (2007), Protein Expr. Purif., 54, 147-156.
[Cheng 2008] Cheng, F.C.; Feng, J.J.; Chen, K.H.; Imanishi, H.; Fujishima, M.; Takekoshi, H.; Naoki, Y.; Shimoda, M. Chlorella powder inhibits the activities of peptidase cathepsin S, PLA2, cyclooxygenase-2, thromboxane synthase, tyrosine phosphatases, tumor necrosis factor-alpha converting enzyme, calpain and kinases (2008), Int. J. Food Sci. Nutr., 60 Suppl 1, 89-98.
[de Nooijer 2009] de Nooijer, R.; Bot, I.; von der Thuesen, J.H.; Leeuwenburgh, M.A.; Overkleeft, H.S.; Kraaijeveld, A.O.; Dorland, R.; van Santbrink, P.J.; van Heiningen, S.H.; Westra, M.M.; Kovanen, P.T.; Jukema, J.W.; van der Wall, E.E.; van Berkel, T.J.; Shi, G.P.; Biessen, E.A. Leukocyte cathepsin S is a potent regulator of both cell and matrix turnover in advanced atherosclerosis (2009), Arterioscler. Thromb. Vasc. Biol., 29, 188-194.
[Irie 2008a] Irie, O.; Ehara, T.; Iwasaki, A.; Yokokawa, F.; Sakaki, J.; Hirao, H.; Kanazawa, T.; Teno, N.; Horiuchi, M.; Umemura, I.; Gunji, H.; Masuya, K.; Hitomi, Y.; Iwasaki, G.; Nonomura, K.; Tanabe, K.; Fukaya, H.; Kosaka, T.; Snell, C.R.; Hallett, A. Discovery of selective and nonpeptidic cathepsin S inhibitors (2008), Bioorg. Med. Chem. Lett., 18, 3959-3962.
[Irie 2008b] Irie, O.; Yokokawa, F.; Ehara, T.; Iwasaki, A.; Iwaki, Y.; Hitomi, Y.; Konishi, K.; Kishida, M.; Toyao, A.; Masuya, K.; Gunji, H.; Sakaki, J.; Iwasaki, G.; Hirao, H.; Kanazawa, T.; Tanabe, K.; Kosaka, T.; Hart, T.W.; Hallett, A. 4-Amino-2-cyanopyrimidines: novel scaffold for nonpeptidic cathepsin S inhibitors (2008), Bioorg. Med. Chem. Lett., 18, 4642-4646.
[Irie 2008c] Irie, O.; Kosaka, T.; Kishida, M.; Sakaki, J.; Masuya, K.; Konishi, K.; Yokokawa, F.; Ehara, T.; Iwasaki, A.; Iwaki, Y.; Hitomi, Y.; Toyao, A.; Gunji, H.; Teno, N.; Iwasaki, G.; Hirao, H.; Kanazawa, T.; Tanabe, K.; Hiestand, P.C.; Malcangio, M.; Fox, A.J.; Bevan, S.J.; Yaqoob, M.; Culshaw, A.J.; Hart, T.W.; Hallet, A. Overcoming hERG issues for brain-penetrating cathepsin S inhibitors: 2-cyanopyrimidines. Part 2 (2008), Bioorg. Med. Chem. Lett., 18, 5280-5284.
[Ayesa 2009] Ayesa, S.; Lindquist, C.; Agback, T.; Benkestock, K.; Classon, B.; Henderson, I.; Hewitt, E.; Jansson, K.; Kallin, A.; Sheppard, D.; Samuelsson, B. Solid-phase parallel synthesis and SAR of 4-amidofuran-3-one inhibitors of cathepsin S: effect of sulfonamides P3 substituents on potency and selectivity (2009), Bioorg. Med. Chem., 17, 1307-1324.
[Leichsenring 2008] Leichsenring, A.; Baecker, I.; Wendt, W.; Andriske, M.; Schmitz, B.; Stichel, C.C.; Luebbert, H. Differential expression of cathepsin S and X in the spinal cord of a rat neuropathic pain model (2008), BMC Neurosci., 9, 80.
[Wendt 2008] Wendt, W.; Luebbert, H.; Stichel, C.C. Upregulation of cathepsin S in the aging and pathological nervous system of mice (2008), Brain Res., 1232, 7-20.
[Aikawa 2009] Aikawa, E.; Aikawa, M.; Libby, P.; Figueiredo, J.L.; Rusanescu, G.; Iwamoto, Y.; Fukuda, D.; Kohler, R.H.; Shi, G.P.; Jaffer, F.A.; Weissleder, R. Arterial and aortic valve calcification abolished by elastolytic cathepsin S deficiency in chronic renal disease (2009), Circulation, 119, 1785-1794.
[Spielmann 2008] Spielmann, N.; Mutch, D.M.; Rousseau, F.; Tores, F.; Hager, J.; Bertrais, S.; Basdevant, A.; Tounian, P.; Dubern, B.; Galan, P.; Clement, K. Cathepsin S genotypes are associated with Apo-A1 and HDL-cholesterol in lean and obese French populations (2008), Clin. Genet., 74, 155-163.
[Polyakova 2009] Polyakova, O.; Dear, D.; Stern, I.; Martin, S.; Hirst, E.; Bawumia, S.; Nash, A.; Dodson, G.; Bronstein, I.; Bayley, P.M. Proteolysis of prion protein by cathepsin S generates a soluble beta-structured intermediate oligomeric form, with potential implications for neurotoxic mechanisms (2009), Eur. Biophys. J., 38, 209-218.
[Seo 2009] Seo, H.R.; Bae, S.; Lee, Y.S. Radiation-induced cathepsin S is involved in radioresistance (2009), Int. J. Cancer, 124, 1794-1801.
[Luetzner 2008] Luetzner, N.; Kalbacher, H. Quantifying cathepsin S activity in antigen presenting cells using a novel specific substrate (2008), J. Biol. Chem., 283, 36185-36194.
[Markt 2008] Markt, P.; McGoohan, C.; Walker, B.; Kirchmair, J.; Feldmann, C.; De Martino, G.; Spitzer, G.; Distinto, S.; Schuster, D.; Wolber, G.; Laggner, C.; Langer, T. Discovery of novel cathepsin S inhibitors by pharmacophore-based virtual high-throughput screening (2008), J. Chem. Inf. Model., 48, 1693-1705.
[Irie 2008d] Irie, O.; Kosaka, T.; Ehara, T.; Yokokawa, F.; Kanazawa, T.; Hirao, H.; Iwasaki, A.; Sakaki, J.; Teno, N.; Hitomi, Y.; Iwasaki, G.; Fukaya, H.; Nonomura, K.; Tanabe, K.; Koizumi, S.; Uchiyama, N.; Bevan, S.J.; Malcangio, M.; Gentry, C.; Fox, A.J.; Yaqoob, M.; Culshaw, A.J.; Allan Hallett, A.J. Discovery of orally bioavailable cathepsin S inhibitors for the reversal of neuropathic pain (2008), J. Med. Chem., 51, 5502-5505.
[Minematsu 2008] Minematsu, N.; Nakamura, H.; Furuuchi, M.; Nakajima, T.; Takahashi, S.; Tsujimura, S.; Tateno, H.; Ishizaka, A. Common functional polymorphisms in the cathepsin S promoter in Japanese subjects: possible contribution to pulmonary emphysema (2008), Respirology, 13, 498-504.
[Li 2009] Li, J.; Petrassi, H.; Tumanut, C.; Masick, B.; Trussell, C.; Harris, J. Substrate optimization for monitoring cathepsin C activity in live cells (2009), Bioorg. Med. Chem., 17, 1064-1070.
[Chen 2010] Chen, J.C.; Uang, B.J.; Lyu, P.C.; Chang, J.Y.; Liu, K.J.; Kuo, C.C.; Hsieh, H.P.; Wang, H.C.; Cheng, C.S.; Chang, Y.H.; Chang, M.D.; Chang, W.S.; Lin, C.C. Design and synthesis of alpha-ketoamides as cathepsin S inhibitors with potential applications against tumor invasion and angiogenesis (2010), J. Med. Chem., 53, 4545-4549.
[Clark 2009] Clark, A.K.; Yip, P.K.; Malcangio, M. The liberation of fractalkine in the dorsal horn requires microglial cathepsin S (2009), J. Neurosci., 29, 6945-6954.
[Fontanesi 2010] Fontanesi, L.; Speroni, C.; Buttazzoni, L.; Scotti, E.; Costa, L.N.; Davoli, R.; Russo, V. Association between cathepsin L (CTSL) and cathepsin S (CTSS) polymorphisms and meat production and carcass traits in Italian Large White pigs (2010), Meat Sci., 85, 331-338.
[Wilder 2011] Wilder, C.L.; Park, K.Y.; Keegan, P.M.; Platt, M.O. Manipulating substrate and pH in zymography protocols selectively distinguishes cathepsins K, L, S, and V activity in cells and tissues (2011), Arch. Biochem. Biophys., 516, 52-57.
[Hamm-Alvarez 2014] Hamm-Alvarez, S.; Janga, S.; Edman, M.; Madrigal, S.; Shah, M.; Frousiakis, S.; Renduchintala, K.; Zhu, J.; Bricel, S.; Silka, K.; Bach, D.; Heur, M.; Christianakis, S.; Arkfeld, D.; Irvine, J.; Mack, W.; Stohl, W. Tear cathepsin s as a candidate biomarker for sjögrens syndrome (2014), Arthritis Rheumatol., 66, 1872-1881.
[Fonovic 2013] Fonovic, U.P.; Jevnikar, Z.; Kos, J. Cathepsin S generates soluble CX3CL1 (fractalkine) in vascular smooth muscle cells (2013), Biol. Chem., 394, 1349-1352.
[Kim. M.; Jeon. J.; Song. J.; Suh. K.H.; Kim. Y.H.; Min. K.H.; Lee. K.O. 2013] Kim. M.; Jeon. J.; Song. J.; Suh. K.H.; Kim. Y.H.; Min. K.H.; Lee. K.O. Synthesis of proline analogues as potent and selective cathepsin S inhibitors (2013), Bioorg. Med. Chem. Lett., 23, 3140-3144.
[Li 2015] Li, X.; Cheng, X.W.; Hu, L.; Wu, H.; Guo-Ping, H.; Hao, C.N.; Jiang, H.; Zhu, E.; Huang, Z.; Inoue, A.; Sasaki, T.; Du, Q.; Takeshita, K.; Okumura, K.; Murohara, T.; Kuzuya, M. Cathepsin S activity controls ischemia-induced neovascularization in mice (2015), Int. J. Cardiol., 183, 198-208.
[Barry 2012] Barry, Z.T.; Platt, M.O. Cathepsin S cannibalism of cathepsin K as a mechanism to reduce type I collagen degradation (2012), J. Biol. Chem., 287, 27723-27730.
[BRENDA reference 753917] BRENDA reference 753917 
[Kumar Vr 2016] Kumar Vr, S.; Darisipudi, M.N.; Steiger, S.; Devarapu, S.K.; Tato, M.; Kukarni, O.P.; Mulay, S.R.; Thomasova, D.; Popper, B.; Demleitner, J.; Zuchtriegel, G.; Reichel, C.; Cohen, C.D.; Lindenmeyer, M.T.; Liapis, H.; Moll, S.; Reid, E.; Stitt, A.W.; Schott, B.; Gruner, S.; Haap, W.; Ebeling, M.; Hartmann, G. Cathepsin S cleavage of protease-activated receptor-2 on endothelial cells promotes microvascular diabetes complications (2016), J. Am. Soc. Nephrol., 27, 1635-1649 .